O-ureidohomoserine (cpd27696) in ModelSEED biochemistry

formula C5H11N3O4, charge 0, mass 177.0; SMILES NC(=O)NOCC[C@H]([NH3+])C(=O)[O-]; InChIKey SFYVZOSIAIZWQU-VKHMYHEASA-N

Synonyms: O-(carbamoylamino)-L-homoserine; O-ureido-L-homoserine

MetaCyc O-UREIDOHOMOSERINE

Formed in:
- Carbamoylphosphate + Canaline => Phosphate + O-ureidohomoserine (rxn25283, EC 2.1.3.3)
Consumed in:
- ATP + L-Aspartate + O-ureidohomoserine <=> PPi + AMP + H+ + canavaninosuccinate (rxn20795, EC 6.3.4.5)